hexanoylcarnitine
Mus musculus, Comparative Toxicogenomics Database, MeSH C061301

Effects on cell and tissue processes:
- [sodium p-perfluorous nonenoxybenzene sulfonate affects carnitine metabolic process] which results in decreased abundance of hexanoylcarnitine, in Serum (PMID 35377151)
